# 2'-deoxyguanosine 5'-diphosphate:oxidized-thioredoxin 2'-oxidoreductase
KEGG reaction R02019

## Equation
dGDP + Thioredoxin disulfide + H2O <=> GDP + Thioredoxin

## Compounds
  H2O (C00001, H2O)
  GDP (C00035, C10H15N5O11P2)
  Thioredoxin (C00342, C10H14N4O4S2R4)
  Thioredoxin disulfide (C00343, C10H12N4O4S2R4)
  dGDP (C00361, C10H15N5O10P2)

## Substrate-product pairs
  Thioredoxin / Thioredoxin disulfide (RC00013)
  GDP / dGDP (RC00613)

## Pathways
  Purine metabolism (map00230)
  Metabolic pathways (map01100)
  Nucleotide metabolism (map01232)

## Modules
  Deoxyribonucleotide biosynthesis, ADP/GDP/CDP/UDP => dATP/dGTP/dCTP/dUTP (M00053)

## Enzymes
  ribonucleoside-diphosphate reductase (EC 1.17.4.1)

## Orthologs
  ribonucleoside-diphosphate reductase alpha chain (nrdA, nrdE, K00525): E. coli nrdA, nrdE
  ribonucleoside-diphosphate reductase beta chain (nrdB, nrdF, K00526): E. coli nrdB, nrdF
  ribonucleoside-diphosphate reductase subunit M1 (RRM1, K10807): human RRM1; budding yeast RNR1, RNR3; Arabidopsis RNR1
  ribonucleoside-diphosphate reductase subunit M2 (RRM2, K10808): human RRM2B, RRM2; budding yeast RNR4, RNR2; Arabidopsis RNR2A, TSO2

## Cross-references
  RHEA: 28033
